Cone
Organism: Homo sapiens
Source: UniProt tissue, tissue

Members (4):
DHRS3, GUCA1B, IMPG1, ZNF408